Target: HSPA12A
Organism: Homo sapiens
Identifier: O43301
Protein name: Heat shock 70 kDa protein 12A

Regulation collected from pathway and interaction resources:
AR (Androgen receptor) regulates transcription of HSPA12A [HTRIdb; PMID 20610535]
Binding partners, no direction known: HSPA12B [HINT, HuRI, IntAct; PMID 33961781, 32296183]

Intercellular roles and location: intracellular